MNXR134574: reaction in the MetaNetX namespace

Reaction: dTDP-4-dehydro-2,6-dideoxy-alpha-D-glucose (MNXM5728) = dTDP-3,4-didehydro-2,6-dideoxy-alpha-D-glucose (MNXM6260)
Not balanced or not checked.

The same reaction in each source database:
- ModelSEED rxn03815: 2 H+ + dTDP-3,4-dioxo-2,6-dideoxy-D-glucose = dTDP-4-oxo-2,6-dideoxy-alpha-D-glucose
